Yilmaz2016 - Genome scale metabolic model - Caenorhabditis elegans (iCEL1273) (BioModels MODEL1604210000): Monomethyl branched chain fatty acid synthesis
Organism: Caenorhabditis elegans
3 reactions and 6 genes.

reaction | equation | compartment | EC | gene rule | PMID
RCC0071: branched-chain fatty acid synthase | 11 H+ + Isovaleryl-CoA + 4 Malonyl-CoA + 8 NADPH -> 4 CO2 + 5 CoA + Fatty acid (C13:iso) + 3 H2O + 8 NADP+ | cytosol | - | fasn-1 | -
RCC0072: long chain fatty acid elongation (C13:iso to C15:iso) | Fatty acid (C13:iso) + Malonyl-CoA + 2 NADPH + 3 H+ -> Fatty acid (C15:iso) + CoA + 2 NADP+ + H2O + CO2 | cytosol | - | elo-5 and let-767 and hpo-8 and art-1 | -
RCC0073: long chain fatty acid elongation (C15:iso to C17:iso) | Fatty acid (C15:iso) + Malonyl-CoA + 2 NADPH + 3 H+ -> Fatty acid (C17:iso) + CoA + 2 NADP+ + H2O + CO2 | cytosol | - | (elo-5 or elo-6) and let-767 and hpo-8 and art-1 | -

Genes: fasn-1, elo-5, let-767, hpo-8, art-1, elo-6